Ecdysteroids (cpd37102) in ModelSEED biochemistry

formula C23H33O4R3, charge 0; SMILES *CC[C@@H](O)[C@@H](*)[C@H]1CC[C@@]2(O)C3=C(CC[C@]12C)[C@@]1(C)C[C@H](*)[C@H](O)C[C@H]1C(=O)C3

Synonyms: an ecdysteroid

MetaCyc Ecdysteroids

Formed in:
- H2O + Ecdysteroids-22P <=> Phosphate + H+ + Ecdysteroids (rxn43972)
Consumed in:
- ATP + Ecdysteroids <=> ADP + Ecdysteroids-22P (rxn41666)